Pathway figure: Indole-Based Small Molecules as Potential Therapeutic Agents for the Treatment of Fibrosis
Paper: Indole-Based Small Molecules as Potential Therapeutic Agents for the Treatment of Fibrosis. Rui Qin, et al. Front Pharmacol. 2022;13:845892. PMC8888875, F2
Candidate Homo sapiens genes, from OCR of the figure and alias matching: SMAD4, SMAD2, SMAD3, TNF, COL1A1, COL3A1, KEAP1, MAF, APC, CTNNB1, IFNG, IL1B
Candidate Mus musculus genes, from OCR of the figure and alias matching: ras, Smad4, Smad2, Smad3, Tnf, Col1a1, Col3a1, Keap1, Maf, 106821731, Apc, Ctnnb1, Ifng

Caption: Schematic diagram of the interaction of profibrotic signaling pathway.
